Means to inhibit canonical HH, WNT and NOTCH pathways
Two sides of the same coin: The role of developmental pathways and pluripotency factors in normal mammary stem cells and breast cancer metastasis. M.U.J. Oliphant, et al. J Mammary Gland Biol Neoplasia. ;25(2):85-102. PMC7395869, F1

A. HH Pathway. Binding of HH ligands (SHH, DHH or IHH) to PTCH receptors relieves PTCH-mediated inhibition of SMO. SMO inhibits PKA, GSK3β, and SUFU from binding to GLI, allowing for stabilization of the activator confirmation, translocation to the nucleus and activation of HH target genes. The monoclonal antibody, 5E1, binds to SHH and prevents its binding to PTCH receptors. Cyclopamine binds to, and prevents, SMO-mediated activation of GLI transcription factors. GANT61 reduces GLI transcription factor DNA binding to block GLI-mediated HH target gene expression. B. WNT pathway. Binding of WNT ligands to the receptor FZD results in translocation of DVL to the membrane. DVL binds to the APC/GSK3β/AXIN complex, leading to its dissociation from β-CATENIN. β-CATENIN is released and stabilized, allowing for translocation to the nucleus, where it activates transcription of target genes. The antibody Vantictumab binds to FZD and prevents WNT ligand binding. LGK974, ETC159, C59 and IWP inhibit PORCN-mediated processing and secretion of WNT ligands that activate the canonical pathway. C. Notch pathway. During canonical signaling, NOTCH receptors on one cell bind to ligand receptors on another cell, after which the NOTCH receptor is cleaved by the protease complex, γ-SECRETASE, leading to release of the NOTCH Intracellular Domain (NOTCH-ICD). NOTCH-ICD translocates to the nucleus to activate transcription of target genes. Compound E functions to block the cleavage of both γ-secretase and NOTCH-ICD, preventing NOTCH-ICD translocation to the nucleus.

Text mining of the figure suggests these Homo sapiens genes: SMO, SUFU, PTCH1, PORCN, CTNNB1
